Ankrah2021 - Genome scale metabolic model of Drosophila gut microbe Acetobacter fabarum (BioModels MODEL2002040002): Proline metabolism
Organism: Acetobacter fabarum
4 reactions and 3 genes.

1. PUTA3, EC 1.2.1.88
   L-Glutamate 5-semialdehyde + H2O + NAD+ → L-Glutamate + 2 H+ + NADH  (cytoplasm)
   Genes: HK20_09995

2. Aminopeptidase (pro-gly), EC 3.4.11.2
   H2O + L-Prolinylglycine → Glycine + L-Proline  (cytoplasm)
   Genes: HK20_10080 or HK20_05385

3. Proline dehydrogenase (q8), EC 1.5.5.2
   L-Proline + Ubiquinone-8 → 1-Pyrroline-5-carboxylate + H+ + Ubiquinol-8  (cytoplasm)
   Genes: HK20_09995

4. 1-pyrroline-5-carboxylate dehydrogenase, EC 1.2.1.88
   1-Pyrroline-5-carboxylate + 2 H2O + NAD+ → L-Glutamate + H+ + NADH  (cytoplasm)
   Genes: HK20_09995